Organism: Homo sapiens
Source: HumanCyc (gene list; steps from MetaCyc)

Reactions in order:
1. an oxidized thioredoxin + NADPH + H+ => a reduced thioredoxin + NADP+ (EC 1.8.1.9)
   follows step 2
2. a reduced thioredoxin + an oxidized electron carrier => an oxidized thioredoxin + a reduced two electron carrier

Genes (3): TXNRD1, TXNRD2, TXNRD3

Pathway name: thioredoxin pathway (NADPH)

Identifier: THIOREDOX-PWY
Pathway class: Reductant Biosynthesis
Expected taxonomic range: Eukaryota; Bacteria; Archaea
References: PMID 11012661, 19258316, 12952960, 9724776, 9440688, 20080681, 15004283, 15502869, 9388228, 10464247, 9352906, 11544348, 17659286, 18423382

Summary (from the reference record of this pathway):
General Background

The thiol redox system of Escherichia coli consists of the thioredoxin pathway (shown here) and the glutathione/glutaredoxin pathway (see glutathione redox reactions II). Electrons from NADPH flow through these pathways via gradients in redox potentials. Thioredoxin and glutaredoxin reduce disulfide bonds by a thiol-disulfide exchange mechanism involving two active site cysteine residues in the motif CXXC (where X is any amino acid) that form either a disulfide or a dithiol. In addition to the importance of thiol redox potential [PMID 10464247], other important factors in the thiol redox system are cellular location [PMID 9724776] and the overall redox state of the cell. Both the thioredoxin and glutathione pathways appear to operate in parallel. Genetic studies in Escherichia coli have shown the two pathways to be functionally redundant during aerobic growth, although inactivation of both pathways results in unviability. Reviewed in [PMID 17659286, 18423382, 11544348].

The thioredoxin pathway is involved in reducing important cytoplasmic enzymes such as the essential ribonucleotide reductase, as well as 3'-phosphoadenosine-5'-phosphosulfate reductase and methionine sulfoxide reductases A and B. Escherichia coli thioredoxin also binds to bacteriophage T7 DNA polymerase and serves as its processivity factor for polymerization during phage growth ([PMID 20080681] and in [PMID 9440688]). In addition, many other proteins that may interact with thioredoxin have been identified [PMID 15502869, 15004283]. Thioredoxin is also involved in a pathway for the trans-membrane transfer of reducing potential from the cytoplasm to the periplasm to reduce the protein disulfide isomerase DbsC [PMID 9352906, 19258316]. After acting as a reductant, disulfide-containing oxidized thioredoxin is reduced back to a dithiol by thioredoxin reductase, an FAD-containing, NADPH-dependent enzyme. Reviewed in [PMID 17659286].

The thiol redox system is present in taxonomic groups from archaea to man. However, despite structural and mechanistic similariteis between prokaryotic and eukaryotic thiol redox systems, their overall cellular functions differ (reviewed in [PMID 17659286] and [PMID 11012661]).

About This Pathway

In this pathway diagram, clicking on the protein class named "a reduced thioredoxin" will display a page showing two instances of this class named reduced thioredoxin 2 and reduced thioredoxin 1. These proteins are the products of Escherichia coli genes trxC and trxA, respectively. Clicking on either of the instance names will display a page showing some structural and functional properties of the respective protein.

Again in the pathway diagram, clicking on the protein class named "an oxidized thioredoxin" will display a page showing two instances of this class named oxidized thioredoxin 1 and oxidized thioredoxin 2. Note that in the gene-reaction schematic shown on this page the reduced thioredoxins are considered to be the direct gene products and their oxidized forms are shown separately as modified forms of the gene products.

In Escherichia coli TrxA is a more well studied thiol-disulfide oxidoreductase than TrxC (Trx2). TrxC was identified later as a novel thioredoxin that forms a subfamily of the TrxA protein family. The gene encoding TrxC is under control of the transcriptional regulator OxyR which responds to oxidative stress, although the biological role of TrxC remains to be fully elucidated [PMID 9388228, 12952960].
